IMP biosynthesis via de novo pathway in Yersinia pestis bv. Antiqua (strain Antiqua)

Class: Purine metabolism

Sub-pathway: 5-amino-1-(5-phospho-D-ribosyl)imidazole-4-carboxamide from 5-amino-1-(5-phospho-D-ribosyl)imidazole-4-carboxylate
Step 1 of 2: Phosphoribosylaminoimidazole-succinocarboxamide synthase, gene purC (YPA_2250), UniProt Q1C5Q7, EC 6.3.2.6
  5-amino-1-(5-phospho-D-ribosyl)imidazole-4-carboxylate + L-aspartate + ATP = (2S)-2-[5-amino-1-(5-phospho-beta-D-ribosyl)imidazole-4-carboxamido]succinate + ADP + phosphate + 2 H(+) [RHEA:22628]
  Evidence for the pathway: by sequence model

Sub-pathway: 5-formamido-1-(5-phospho-D-ribosyl)imidazole-4-carboxamide from 5-amino-1-(5-phospho-D-ribosyl)imidazole-4-carboxamide (10-formyl THF route)
Step 1 of 1: Bifunctional purine biosynthesis protein PurH, gene purH (YPA_3601), UniProt Q1C1V9, EC 2.1.2.3, 3.5.4.10
  (6R)-10-formyltetrahydrofolate + 5-amino-1-(5-phospho-beta-D-ribosyl)imidazole-4-carboxamide = 5-formamido-1-(5-phospho-D-ribosyl)imidazole-4-carboxamide + (6S)-5,6,7,8-tetrahydrofolate [RHEA:22192]
  IMP + H2O = 5-formamido-1-(5-phospho-D-ribosyl)imidazole-4-carboxamide [RHEA:18445]
  Evidence for the pathway: by sequence model

Sub-pathway: IMP from 5-formamido-1-(5-phospho-D-ribosyl)imidazole-4-carboxamide
Step 1 of 1: Bifunctional purine biosynthesis protein PurH, gene purH (YPA_3601), UniProt Q1C1V9, EC 2.1.2.3, 3.5.4.10
  (6R)-10-formyltetrahydrofolate + 5-amino-1-(5-phospho-beta-D-ribosyl)imidazole-4-carboxamide = 5-formamido-1-(5-phospho-D-ribosyl)imidazole-4-carboxamide + (6S)-5,6,7,8-tetrahydrofolate [RHEA:22192]
  IMP + H2O = 5-formamido-1-(5-phospho-D-ribosyl)imidazole-4-carboxamide [RHEA:18445]
  Evidence for the pathway: by sequence model

Sub-pathway: N(2)-formyl-N(1)-(5-phospho-D-ribosyl)glycinamide from N(1)-(5-phospho-D-ribosyl)glycinamide (formate route)
Step 1 of 1: Formate-dependent phosphoribosylglycinamide formyltransferase, gene purT (YPA_1147), UniProt Q1C8V8, EC 6.3.1.21
  N(1)-(5-phospho-beta-D-ribosyl)glycinamide + formate + ATP => N(2)-formyl-N(1)-(5-phospho-beta-D-ribosyl)glycinamide + ADP + phosphate + H(+) [RHEA:24829]
  Function: Involved in the de novo purine biosynthesis. Catalyzes the transfer of formate to 5-phospho-ribosyl-glycinamide (GAR), producing 5-phospho-ribosyl-N-formylglycinamide (FGAR). Formate is provided by PurU via hydrolysis of 10-formyl-tetrahydrofolate.
  Evidence for the pathway: by sequence model

Sub-pathway: 5-amino-1-(5-phospho-D-ribosyl)imidazole from N(2)-formyl-N(1)-(5-phospho-D-ribosyl)glycinamide
Step 1 of 2: Phosphoribosylformylglycinamidine synthase, gene purL (YPA_2360), UniProt Q1C5E7, EC 6.3.5.3
  N(2)-formyl-N(1)-(5-phospho-beta-D-ribosyl)glycinamide + L-glutamine + ATP + H2O = 2-formamido-N(1)-(5-O-phospho-beta-D-ribosyl)acetamidine + L-glutamate + ADP + phosphate + H(+) [RHEA:17129]
  Location: Cytoplasm
  Evidence for the pathway: by sequence model
Step 2 of 2: Phosphoribosylformylglycinamidine cyclo-ligase, gene purM (YPA_2265), UniProt Q1C5P2, EC 6.3.3.1
  2-formamido-N(1)-(5-O-phospho-beta-D-ribosyl)acetamidine + ATP = 5-amino-1-(5-phospho-beta-D-ribosyl)imidazole + ADP + phosphate + H(+) [RHEA:23032]
  Location: Cytoplasm
  Evidence for the pathway: by sequence model
